Lysine in Faecalibacterium prausnitzii
Subsystem of OptFlux repository model iFap484, a genome-scale metabolic model of Faecalibacterium prausnitzii. It holds 8 reactions and 9 genes.

1. dihydrodipicolinate synthase (DHDPS), EC 4.3.3.7
   Pyruvate_C3H4O3 + L-Aspartate 4-semialdehyde_C4H7NO3 => H+ + 2 H2O_H2O + 2,3-Dihydrodipicolinate_C7H7NO4  (cytosol)
   Genes: FAEPRAA2165_02313

2. dihydrodipicolinate reductase (NADPH) (DHDPRy), EC 1.3.1.26
   H+ + NADPH_C21H30N7O17P3 + 2,3-Dihydrodipicolinate_C7H7NO4 => NADP+_C21H28N7O17P3 + 2,3,4,5-Tetrahydrodipicolinate_C7H9NO4  (cytosol)
   Genes: FAEPRAA2165_02312

3. LL-diaminopimelate aminotransferase (RHEA_23991), EC 2.6.1.83
   2-Oxoglutarate_C5H6O5 + LL-2,6-Diaminoheptanedioate_C7H14N2O4 <=> H+ + H2O_H2O + L-Glutamate_C5H9NO4 + 2,3,4,5-Tetrahydrodipicolinate_C7H9NO4  (cytosol)
   Genes: FAEPRAA2165_01392

4. succinyldiaminopimelate transaminase (SDPTA), EC 2.6.1.17
   2-Oxoglutarate_C5H6O5 + N-Succinyl-LL-2,6-diaminoheptanedioate_C11H18N2O7 <=> L-Glutamate_C5H9NO4 + N-Succinyl-2-L-amino-6-oxoheptanedioate_C11H15NO8  (cytosol)
   Genes: FAEPRAA2165_00164

5. succinyl-diaminopimelate desuccinylase (SDPDS), EC 3.5.1.18
   H2O_H2O + N-Succinyl-LL-2,6-diaminoheptanedioate_C11H18N2O7 => Succinate_C4H6O4 + LL-2,6-Diaminoheptanedioate_C7H14N2O4  (cytosol)
   Genes: FAEPRAA2165_00044 and FAEPRAA2165_00338

6. diaminopimelate epimerase (DAPE), EC 5.1.1.7
   LL-2,6-Diaminoheptanedioate_C7H14N2O4 <=> meso-2,6-Diaminoheptanedioate_C7H14N2O4  (cytosol)
   Genes: FAEPRAA2165_01393

7. diaminopimelate decarboxylase (DAPDC), EC 4.1.1.20
   H+ + meso-2,6-Diaminoheptanedioate_C7H14N2O4 => CO2_CO2 + L-Lysine_C6H14N2O2  (cytosol)
   Genes: FAEPRAA2165_02177

8. saccharopine dehydrogenase (NAD+, L-lysine forming) (RHEA_12443), EC 1.5.1.7
   H2O_H2O + NAD+_C21H27N7O14P2 + L-Saccharopine_C11H20N2O6 <=> H+ + NADH_C21H29N7O14P2 + 2-Oxoglutarate_C5H6O5 + L-Lysine_C6H14N2O2  (cytosol)
   Genes: FAEPRAA2165_01729